MNXR95395: Acyl-(acyl carrier protein):phosphate acyltransferase (C12:0)

Reaction: Dodecanoly-phosphate (n-C12:0) (MNXM147470) + acyl carrier protein = Dodecanoyl-[acyl-carrier protein] (MNXM726234) + phosphate (MNXM9)
Not balanced or not checked.
Compounds:
- Dodecanoly-phosphate (n-C12:0) (MNXM147470; biggM:ddcap)
- acyl carrier protein (named as in the source reaction)
- Dodecanoyl-[acyl-carrier protein] (MNXM726234; keggC:C05223), C12H23OS*, charge 0, SMILES [*]SC(=O)CCCCCCCCCCC
- phosphate (MNXM9; chebi:43474), HO4P, charge -2, SMILES [H]OP(=O)([O-])[O-]

The same reaction in each source database:
- BiGG ACPPAT120 (Acyl-(acyl carrier protein):phosphate acyltransferase (C12:0)): Acyl carrier protein + Dodecanoly-phosphate (n-C12:0) = Dodecanoyl-ACP (n-C12:0ACP) + H+ + Phosphate
